RNF19A (ring finger protein 19A, RBR E3 ubiquitin protein ligase)
Sus scrofa, UbiBrowser, known E3 ligase substrates

E3 family: RING

Substrates (1):
- CASR (calcium sensing receptor): PMID 22199232
